Organism: Homo sapiens

Regulation collected from pathway and interaction resources:
- AR (Androgen receptor) regulates transcription of [this gene product] [HTRIdb; PMID 20610535]

Intercellular roles and location: intracellular

Target: KRTAP2-1
Identifier: Q9BYU5
Protein name: Keratin-associated protein 2-1